Decreased, myelin basic protein expression in oligodendrocytes leads to Demyelination, increased
Key event relationship 3663, AOP-Wiki
Upstream event: Decreased, myelin basic protein expression in oligodendrocytes
Downstream event: Demyelination, increased

Part of:
- Decreased thyroid hormone levels in the brain regulated via transport, metabolism and TR activation leading to decreased cognition and motor function (AOP 610)